Organism: Homo sapiens

Regulation collected from pathway and interaction resources:
HIF1A (Hypoxia-inducible factor 1-alpha) regulates transcription of [this gene product] [HTRIdb; PMID 19828020]
HNF4A (Hepatocyte nuclear factor 4-alpha) induces transcription of [this gene product] [ExTRI, NTNU.Curated, PAZAR, DoRothEA confidence D; PMID 17640976]
Binding partners, no direction known: CCDC85B [HPRD, SPIKE; PMID 16189514]; FOXO6 [KEGG]; KRT15 [HPRD, SPIKE; PMID 16189514, 16713569]; KRT19 [HPRD, SPIKE; PMID 16189514, 16713569]; PLSCR1 [HPRD, SPIKE; PMID 16189514, 16713569]; QKI [HPRD, SPIKE; PMID 16713569]; USHBP1 [HPRD, SPIKE; PMID 16189514, 16713569]

Intercellular roles and location: intracellular

Target: DEPP1
Identifier: Q9NTK1
Protein name: Protein DEPP1